Hyp(4-b1)Ara[(2-b1)Ara](3-a1)Gal (cpd30131) in ModelSEED biochemistry

Formed in:
- UDP-galactose + Hyp(4-b1)Ara(2-b1)Ara <=> UDP + Hyp(4-b1)Ara[(2-b1)Ara](3-a1)Gal (rxn35330)
Consumed in:
- UDP-galactose + Hyp(4-b1)Ara[(2-b1)Ara](3-a1)Gal <=> UDP + Hyp(4-b1)Ara(2-b1)Ara[(2-a1)Gal](3-a1)Gal (rxn35323)
- UDP-L-arabinose + Hyp(4-b1)Ara[(2-b1)Ara](3-a1)Gal <=> UDP + Hyp(4-b1)Ara[(2-b1)Ara](3-a1)Gal(2-b1)Ara (rxn35336)